# Cyanidin 3-O-(6-O-p-coumaroyl)glucoside-5-O-glucoside
KEGG compound C12096
Also called: Shisonin

Properties:
  Formula: C36H37O18
  Exact mass: 757.1980
  Mol weight: 757.67

Reactions:
  Cyanidin 3,5-O-diglucoside + p-Coumaroyl-CoA <=> Cyanidin 3-O-(6-O-p-coumaroyl)glucoside-5-O-glucoside + CoA (R06545, EC 2.3.1.215)
  Cyanidin 3-O-(6-O-p-coumaroyl)glucoside + UDP-glucose <=> Cyanidin 3-O-(6-O-p-coumaroyl)glucoside-5-O-glucoside + UDP (R06547, EC 2.4.1.298)
  Cyanidin 3-O-(6-O-p-coumaroyl)glucoside-5-O-glucoside + Malonyl-CoA <=> Malonylshisonin + CoA (R07910, EC 2.3.1.172)

Pathways:
  Anthocyanin biosynthesis (map00942)
  Biosynthesis of secondary metabolites (map01110)

Classification:
  Lipids > PK  Polyketides > PK12 Flavonoids > PK1201 Anthocyanidins
  Phytochemical compounds > Flavonoids > Flavonoids > Anthocyanidins and anthocyanins
  Glycosides > O-glycosides > Anthocyanin glycosides > Glycosylated cyanidin
  Dietary phytochemicals [br08012.html] > Flavonoids

Cross-references:
  PubChem: 14244
  ChEBI: 29561
  LIPIDMAPS: LMPK12010157
  KNApSAcK: C00006819
  J-GLOBAL: J710.243G
